hsa-miR-125a-3p
Homo sapiens, miRTarBase

Content: experimentally tested microRNA to target interactions; genes are those of the organism named

Repressed targets with strong evidence (21):
- ABCC6 (ATP binding cassette subfamily C member 6): Luciferase reporter assay, Western blotting, qRT-PCR, Immunohistochemistry (IHC), Immunofluorescence (site UCACCUG); PMID 36497052
- BRCA1 (BRCA1 DNA repair associated): Luciferase reporter assay, qRT-PCR, Western blot; PMID 27693788
- DICER1 (dicer 1, ribonuclease III): Luciferase reporter assay, Western blotting, qRT-PCR; PMID 33158935
- EZH2 (enhancer of zeste 2 polycomb repressive complex 2 subunit): Chromatin immunoprecipitation, Microarray, qRT-PCR, Western blot; PMID 28052011
- FYN (FYN proto-oncogene, Src family tyrosine kinase): Luciferase reporter assay; PMID 23606749
- GAS7 (growth arrest specific 7): Luciferase reporter assay, qRT-PCR; PMID 32163190
- GIT1 (GIT ArfGAP 1): Luciferase reporter assay, qRT-PCR, Western blot (site CCUCACCUG); PMID 28101188
- GPC4 (glypican 4): Luciferase reporter assay (site ATTACTTGATAGCTCAGGG); PMID 22644326
- HDAC1 (histone deacetylase 1): Luciferase reporter assay, Western blotting, Immunoprecipitaion (IP), Immunohistochemistry (IHC), qRT-PCR; PMID 33790607
- IL23R (interleukin 23 receptor): Flow, Luciferase reporter assay, qRT-PCR (site UCACCUG); PMID 25863684
- IL6 (interleukin 6): Luciferase reporter assay, qRT-PCR, Western blot; PMID 26563755
- IRF4 (interferon regulatory factor 4): Chromatin immunoprecipitation, Microarray, qRT-PCR, Western blot; PMID 28052011
- MTA1 (metastasis associated 1): Luciferase reporter assay, qRT-PCR, Western blot; Luciferase reporter assay, qRT-PCR, Western blot (site CUCUGUAACUUACACCUG); PMID 25998575, 28088556
- MTDH (metadherin): Luciferase reporter assay, Western blotting, qRT-PCR (site GCUGAGGCAGGUGGAUCACCUGA); PMID 31901156
- NRG1 (neuregulin 1): Luciferase reporter assay, Western blot; PMID 25560389
- PRDM1 (PR/SET domain 1): Chromatin immunoprecipitation, Microarray, qRT-PCR, Western blot; PMID 28052011
- RHOA (ras homolog family member A): Immunofluorescence, Luciferase reporter assay, qRT-PCR; Luciferase reporter assay, Microarray, qRT-PCR, Western blot; PMID 23525486, 26148871
- SLC8A3 (solute carrier family 8 member A3): Luciferase reporter assay, Microarray, Immunofluorescence, Immunocytochemistry (ICC); PMID 32163190
- TMBIM4 (transmembrane BAX inhibitor motif containing 4): Luciferase reporter assay, Western blotting, Flow cytometry (site CUGAUAAACUGUCACCUGA); PMID 36173547
- VEGFA (vascular endothelial growth factor A): Immunohistochemistry, Luciferase reporter assay, qRT-PCR, Western blot (site CUCAGGG, CUCUCCC); PMID 26398444
- XBP1 (X-box binding protein 1): Chromatin immunoprecipitation, Microarray, qRT-PCR, Western blot; PMID 28052011

Weak evidence from CLASH, PMID 23622248 (10):
- ARFGEF1 (ARF guanine nucleotide exchange factor 1)
- ATP6V1B2 (ATPase H+ transporting V1 subunit B2)
- E2F8 (E2F transcription factor 8)
- GLUL (glutamate-ammonia ligase)
- IGF2BP2 (insulin like growth factor 2 mRNA binding protein 2)
- IP6K2 (inositol hexakisphosphate kinase 2)
- NUP62 (nucleoporin 62)
- P3H1 (prolyl 3-hydroxylase 1)
- PFAS (phosphoribosylformylglycinamidine synthase)
- TTC8 (tetratricopeptide repeat domain 8)

Weak evidence from HITS-CLIP, PMID 19536157 (7):
- KIF1C (kinesin family member 1C)
- MPEG1 (macrophage expressed 1)
- PDE4C (phosphodiesterase 4C)
- POLL (DNA polymerase lambda)
- STK4 (serine/threonine kinase 4)
- TBC1D13 (TBC1 domain family member 13)
- ZNF333 (zinc finger protein 333)

Weak evidence from HITS-CLIP, PMID 22927820 (3):
- CXorf38 (chromosome X open reading frame 38)
- STAC2 (SH3 and cysteine rich domain 2)
- NT5C2 (5'-nucleotidase, cytosolic II)

Weak evidence from HITS-CLIP, PMID 23313552 (9):
- B4GALT1 (beta-1,4-galactosyltransferase 1)
- ENAH (ENAH actin regulator)
- MAST3 (microtubule associated serine/threonine kinase 3)
- NUP155 (nucleoporin 155)
- PRY (PTPN13 like Y-linked)
- PRY2 (PTPN13 like Y-linked 2)
- WAC (WW domain containing adaptor with coiled-coil)
- WDR41 (WD repeat domain 41)
- ZNF737 (zinc finger protein 737)

Weak evidence from HITS-CLIP, PMID 23824327 (157):
ATCAY RPS6 PDE6A LMBR1L ANKRD62 TMOD3 WSB1 PIK3C2A ITPRIPL2 CHCHD5 POLR3A HCAR1 BORCS5 S1PR3 TRIM72 TMCO1 SMIM14 HILPDA FBXL2 MOB4 SIT1 CYB5D1 HES2 FXN HUNK
TMEM154 RUNDC1 NOA1 LIAS EMP2 NPHP1 ELK1 OSTF1 KLB GNE ZFP69B SMURF2 SS18L1 CMBL DDX19B GPHA2 DHTKD1 SWSAP1 ITGAL ZBTB43 RTN2 CACNB2 HSPA4L C2orf72 RBM27
PIGO ZNF576 MYOZ3 PIGG MMAB NAV1 EIF2A WDR12 ZNF43 SUGT1 LIPG STOML1 AGO3 ADAT1 MFSD11 ARHGEF39 COPS7B TTC4 ZNF517 DLEU1 ZNF708 MSANTD3 TMOD2 MAPK14 TIMM8A
WDR5B TIMM50 WFDC6 ZCCHC8 CENPBD1P TTC31 TSPYL1 IRF1 IFT38 SNX2 C15orf40 ALDOA VMAC MELK RNF19B MANEAL PIGP PLSCR1 RTL10 TMEM132B ZNF430 NWD1 DEGS1 PBOV1 P2RX7
ARPC2 ZNF699 HSPE1-MOB4 CWF19L1 AFG2A WDR31 IGFBP5 FAXC PDE7A TIRAP SLC15A2 KCNN3 LACTB MRPS10 ZNF519 ZNF439 ADO HIF1AN WNT7B FLVCR1 ASB8 TRPV2 IVD CDK4 SLC1A5
CYTIP GLTP APOH FPR2 GATAD1 TAOK1 CCR4 SPIRE2 ZNF321P PGK1 OPA3 DCUN1D2 KCNN1 NPHS1 POLM PTPN3 RPL37 FFAR4 TRIP11 FBLIM1 IFNE ZKSCAN1 MFSD2A OSBPL10 SCIMP
ZNF724 SGTB ZBTB8B TERF2 ZNF37A YPEL1 PHLDA3

Weak evidence from HITS-CLIP, PMID 27418678 (1):
- ST6GAL2 (ST6 beta-galactoside alpha-2,6-sialyltransferase 2)

Weak evidence from PAR-CLIP, PMID 20371350 (4):
- MLLT10 (MLLT10 histone lysine methyltransferase DOT1L cofactor)
- NUFIP2 (nuclear FMR1 interacting protein 2)
- BTF3L4 (basic transcription factor 3 like 4)
- SMDT1 (single-pass membrane protein with aspartate rich tail 1)

Weak evidence from PAR-CLIP, PMID 21572407 (2):
- PAG1 (phosphoprotein membrane anchor with glycosphingolipid microdomains 1)
- WDR77 (WD repeat domain 77)

Weak evidence from PAR-CLIP, PMID 22012620 (6):
OMD, DPYSL2, ZNF665, CYP20A1, SUMO1, PRIM1

Weak evidence from PAR-CLIP, PMID 23446348 (5):
- ABHD18 (abhydrolase domain containing 18)
- CECR2 (CECR2 histone acetyl-lysine reader)
- LTAP1 (lipid transport auxiliary protein 1)
- NAA50 (N-alpha-acetyltransferase 50, NatE catalytic subunit)
- SLC38A9 (solute carrier family 38 member 9)

Weak evidence from PAR-CLIP, PMID 23592263 (64):
- AGO2 (argonaute RISC catalytic component 2)
- AK2 (adenylate kinase 2)
- ALKBH5 (alkB homolog 5, RNA demethylase)
- ANKRD33B (ankyrin repeat domain 33B)
- AREL1 (apoptosis resistant E3 ubiquitin protein ligase 1)
- ARRB1 (arrestin beta 1)
- ARRB2 (arrestin beta 2)
- BSCL2 (BSCL2 lipid droplet biogenesis associated, seipin)
- CDH6 (cadherin 6)
- CFL2 (cofilin 2)
- COL5A1 (collagen type V alpha 1 chain)
- COLGALT1 (collagen beta(1-O)galactosyltransferase 1)
- CTDNEP1 (CTD nuclear envelope phosphatase 1)
- DPYSL5 (dihydropyrimidinase like 5)
- F2RL3 (F2R like thrombin or trypsin receptor 3)
- FAM131B (family with sequence similarity 131 member B)
- FOXC1 (forkhead box C1)
- FXR1 (FMR1 autosomal homolog 1)
- GBA2 (glucosylceramidase beta 2)
- GNAS (GNAS complex locus)
- GRIN2A (glutamate ionotropic receptor NMDA type subunit 2A)
- HSPA4 (heat shock protein family A (Hsp70) member 4)
- KCTD5 (potassium channel tetramerization domain containing 5)
- LCE1A (late cornified envelope 1A)
- LINC02691 (long independently transcribed non-coding RNA 2691)
- MTAP (methylthioadenosine phosphorylase)
- MTFR1 (mitochondrial fission regulator 1)
- MTHFR (methylenetetrahydrofolate reductase)
- MUL1 (mitochondrial E3 ubiquitin protein ligase 1)
- NARS1 (asparaginyl-tRNA synthetase 1)
- NECAB3 (N-terminal EF-hand calcium binding protein 3)
- NHLRC3 (NHL repeat containing 3)
- NUP153 (nucleoporin 153)
- PACS2 (phosphofurin acidic cluster sorting protein 2)
- PALM2AKAP2 (PALM2 and AKAP2 fusion)
- PAX5 (paired box 5)
- PFKFB2 (6-phosphofructo-2-kinase/fructose-2,6-biphosphatase 2)
- PIGS (phosphatidylinositol glycan anchor biosynthesis class S)
- PISD (phosphatidylserine decarboxylase)
- PNMA8B (PNMA family member 8B)
- PPM1H (protein phosphatase, Mg2+/Mn2+ dependent 1H)
- RANGAP1 (Ran GTPase activating protein 1)
- RPL30 (ribosomal protein L30)
- RRAD (RRAD, Ras related glycolysis inhibitor and calcium channel regulator)
- SAR1B (secretion associated Ras related GTPase 1B)
- SDK1 (sidekick cell adhesion molecule 1)
- SETX (senataxin)
- SGK1 (serum/glucocorticoid regulated kinase 1)
- SKI (SKI proto-oncogene)
- SYNGR2 (synaptogyrin 2)
- SYNJ2BP (synaptojanin 2 binding protein)
- THBS1 (thrombospondin 1)
- TMEM37 (transmembrane protein 37)
- TPM2 (tropomyosin 2)
- TXNDC16 (thioredoxin domain containing 16)
- VPS36 (vacuolar protein sorting 36 homolog)
- WNT3 (Wnt family member 3)
- YWHAG (tyrosine 3-monooxygenase/tryptophan 5-monooxygenase activation protein gamma)
- ZC3H10 (zinc finger CCCH-type containing 10)
- ZDHHC6 (zDHHC palmitoyltransferase 6)
- ZIC5 (Zic family zinc finger 5)
- ZNF641 (zinc finger protein 641)
- ZNF74 (zinc finger protein 74)
- ZSWIM4 (zinc finger SWIM-type containing 4)

Weak evidence from PAR-CLIP, PMID 26701625 (21):
HGS, HPCAL1, CAPNS1, BLCAP, ABHD15, C22orf39, COL18A1, ZC3H7B, NFIC, LASP1, ANKS1A, TTLL12, NPTXR, CRKL, SMYD5, SHANK3, RPL13A, HMGA1, CASTOR2, DPM2, TOB2

Weak evidence from PAR-CLIP, PMID 27292025 (6):
- KDM6B (lysine demethylase 6B)
- LFNG (LFNG O-fucosylpeptide 3-beta-N-acetylglucosaminyltransferase)
- LGALS3BP (galectin 3 binding protein)
- PRRT2 (proline rich transmembrane protein 2)
- TOR1B (torsin family 1 member B)
- ZNF614 (zinc finger protein 614)

Weak evidence from TRAP, PMID 24510096 (1):
- MYC (MYC proto-oncogene, bHLH transcription factor)
